Butyric Acid
Rattus norvegicus, Comparative Toxicogenomics Database, MeSH D020148

Butyric Acid results in increased expression of mRNA:
- Adam17, Alas1, Bin1, Bmyc, Btg1, Casp6, Ccnd3, Cd55, Cds1, Ddit3, Egr1, Entpd2, Fos, Fosl2, Grn, Gstm1, Hspa13, Hspb1, Id2, Insig1, Junb, Kctd13, Lgals9, Mmp7, Mpzl1, Ngfr, Nppb, Odc1, Pip4k2c, Ppard, Prkag1, Prkcd, Prnp, Pura, Serpine1, Spp1, Stxbp1, Tmem205, Txnip, Ube2b (PMID 12800193)
- Cgn, Tjp1, Tjp2 (PMID 15634758)
- Slc6a3 (PMID 28743636)

Butyric Acid results in decreased expression of mRNA:
- Aimp2, Cav1, Ccnd1, Ccne1, Cdk4, Cnbp, Ddx39a, Enpp2, Fosl1, Fst, G0s2, Gja1, H2ax, Hnrnpa1, Hnrnpc, Hspd1, Mcm5, Myc, Naa15, Nfkb1, Nkx2-1, Nolc1, Npm1, Psat1, Sfpq, Tfrc (PMID 12800193)
- Thrb (PMID 2211641)

Butyric Acid affects the expression of mRNA:
- Cd44, Dusp1, Hnf1a, Plaur, Vegfa (PMID 12800193)

Butyric Acid results in increased expression of protein:
- Tjp1, Tjp2 (PMID 15634758)
- H2ax (PMID 25070040)
- Park7 (PMID 21372141)

Butyric Acid results in increased activity of protein:
- Plat (PMID 23378038)

Butyric Acid results in decreased activity of protein:
- Serpine1 (PMID 23378038)

Interactions in context:
- Butyric Acid inhibits the reaction [[Dietary Fats co-treated with Streptozocin] results in decreased phosphorylation of AKT2 protein] (PMID 27270450)
- Butyric Acid analog inhibits the reaction [Doxorubicin results in increased expression of BAX mRNA] (PMID 17473824)
- Butyric Acid inhibits the reaction [[Ethylene Glycol co-treated with Calcium Oxalate] results in increased expression of CCL2 mRNA] (PMID 37414240)
- Butyric Acid inhibits the reaction [[Ethylene Glycol co-treated with Calcium Oxalate] results in increased expression of CCL2 protein] (PMID 37414240)
- Butyric Acid inhibits the reaction [[Ethylene Glycol co-treated with Calcium Oxalate] results in increased expression of CD44 mRNA] (PMID 37414240)
- Butyric Acid inhibits the reaction [[Ethylene Glycol co-treated with Calcium Oxalate] results in increased expression of CD44 protein] (PMID 37414240)
- Butyric Acid results in increased expression of and results in increased localization of CGN protein (PMID 15634758)
- Butyric Acid inhibits the reaction [[Ethylene Glycol co-treated with Calcium Oxalate] results in increased expression of CYP2C9 mRNA] (PMID 37414240)
- Butyric Acid inhibits the reaction [Amphetamine results in decreased expression of FOS mRNA] (PMID 18632938)
- Butyric Acid inhibits the reaction [[Dietary Fats co-treated with Streptozocin] affects the localization of FOXO1 protein] (PMID 27270450)
- Butyric Acid inhibits the reaction [[Dietary Fats co-treated with Streptozocin] results in increased expression of GCG protein] (PMID 27270450)
- Butyric Acid inhibits the reaction [Triiodothyronine results in increased expression of GH1 mRNA] (PMID 2211641)
- Butyric Acid inhibits the reaction [[Ethylene Glycol co-treated with Calcium Oxalate] results in increased expression of HDAC1 mRNA] (PMID 37414240)
- Butyric Acid inhibits the reaction [[Ethylene Glycol co-treated with Calcium Oxalate] results in increased expression of HDAC2 mRNA] (PMID 37414240)
- Butyric Acid inhibits the reaction [[Ethylene Glycol co-treated with Calcium Oxalate] results in increased expression of HDAC3 mRNA] (PMID 37414240)
- Butyric Acid inhibits the reaction [[Ethylene Glycol co-treated with Calcium Oxalate] results in increased expression of HDAC8 mRNA] (PMID 37414240)
- Butyric Acid inhibits the reaction [Streptozocin results in decreased expression of INS1 protein] (PMID 24530320)
- [Butyric Acid co-treated with Quercetin] results in decreased phosphorylation of RB1 protein (PMID 25070040)
- Butyric Acid inhibits the reaction [SLC16A1 protein results in increased transport of Benzoic Acid] (PMID 10714609)
- SLC16A1 protein results in increased import of Butyric Acid (PMID 10579682)
- Butyric Acid inhibits the reaction [Manganese results in decreased expression of SLC1A2 mRNA] (PMID 24469401)
- Butyric Acid inhibits the reaction [[Ethylene Glycol co-treated with Calcium Oxalate] results in increased expression of SPP1 mRNA] (PMID 37414240)
- Butyric Acid inhibits the reaction [[Ethylene Glycol co-treated with Calcium Oxalate] results in increased expression of SPP1 protein] (PMID 37414240)
- Butyric Acid inhibits the reaction [Triiodothyronine results in increased expression of THRB mRNA] (PMID 2211641)

Effects on cell and tissue processes:
- Butyric Acid inhibits the reaction [[[Ethylene Glycol co-treated with Calcium Oxalate] results in increased nuclear fragmentation involved in apoptotic nuclear change] which results in increased apoptotic body], in Kidney (PMID 37414240)
- Butyric Acid inhibits the reaction [Streptozocin results in increased apoptotic process], in Insulin-Secreting Cells (PMID 24530320)
- Butyric Acid inhibits the reaction [sodium arsenite inhibits the reaction [Acetylcholine inhibits the reaction [Phenylephrine results in increased artery smooth muscle contraction]]], in Aorta, Thoracic (PMID 23921152)
- Butyric Acid promotes the reaction [Quercetin results in increased beta-galactosidase activity], in Neuroglia, Cell Line, Tumor (PMID 25070040)
- Butyric Acid promotes the reaction [Resveratrol results in increased beta-galactosidase activity], in Neuroglia, Cell Line, Tumor (PMID 25070040)
- Butyric Acid results in increased beta-galactosidase activity, in Neuroglia, Cell Line, Tumor (PMID 25070040)
- Butyric Acid inhibits the reaction [Streptozocin results in decreased cell population proliferation], in Insulin-Secreting Cells (PMID 24530320)
- Butyric Acid promotes the reaction [Quercetin results in decreased cell population proliferation], in Neuroglia, Cell Line, Tumor (PMID 25070040)
- Butyric Acid promotes the reaction [Resveratrol results in decreased cell population proliferation], in Neuroglia, Cell Line, Tumor (PMID 25070040)
- Butyric Acid results in decreased cell population proliferation, in Neuroglia, Cell Line, Tumor (PMID 25070040)
- Butyric Acid inhibits the reaction [[Dietary Fats co-treated with Streptozocin] results in increased cholesterol biosynthetic process], in Serum (PMID 27270450)
- Butyric Acid inhibits the reaction [[[Ethylene Glycol co-treated with Calcium Oxalate] affects creatinine metabolic process] which results in increased abundance of Creatinine], in Serum (PMID 37414240)
- Butyric Acid inhibits the reaction [[[Ethylene Glycol co-treated with Calcium Oxalate] results in increased detection of oxidative stress] which results in decreased superoxide dismutase activity], in Kidney (PMID 37414240)
- Butyric Acid inhibits the reaction [[[Ethylene Glycol co-treated with Calcium Oxalate] results in increased detection of oxidative stress] which results in increased abundance of Malondialdehyde], in Kidney (PMID 37414240)
- Butyric Acid inhibits the reaction [[Ethylene Glycol co-treated with Calcium Oxalate] results in increased DNA catabolic process, endonucleolytic], in Kidney (PMID 37414240)
- [Cisplatin affects fatty acid metabolic process] which results in decreased abundance of Butyric Acid, in Serum (PMID 39182635)
- [paclobutrazol affects fatty acid metabolic process] which results in increased abundance of Butyric Acid, in Urine (PMID 35298131)
- Butyric Acid inhibits the reaction [sodium arsenite affects glutathione metabolic process], in Brain (PMID 23921152)
- Butyric Acid inhibits the reaction [[sodium arsenite affects glutathione metabolic process] which results in decreased abundance of Glutathione], in Brain (PMID 23921152)
- Butyric Acid inhibits the reaction [[Dietary Fats co-treated with Streptozocin] results in increased histone deacetylase activity], in Liver (PMID 27270450)
- Butyric Acid inhibits the reaction [[Dietary Fats co-treated with Streptozocin] results in decreased histone H3 acetylation], in Liver (PMID 27270450)
- Butyric Acid results in increased histone H3 acetylation, in Astrocytes, Cells, Cultured (PMID 23378038)
- [Butyric Acid co-treated with Dietary Fiber] inhibits the reaction [Streptozocin results in decreased lactase activity], in Kidney (PMID 12428451)
- Butyric Acid inhibits the reaction [Streptozocin results in decreased lactase activity], in Kidney (PMID 12428451)
- Butyric Acid inhibits the reaction [sodium arsenite results in increased lipid oxidation], in Brain (PMID 23921152)
- Butyric Acid inhibits the reaction [[sodium arsenite results in increased lipid oxidation] which results in increased abundance of Thiobarbituric Acid Reactive Substances], in Brain (PMID 23921152)
- [Butyric Acid co-treated with Dietary Fiber] inhibits the reaction [Streptozocin results in decreased maltose alpha-glucosidase activity], in Kidney (PMID 12428451)
- [Butyric Acid co-treated with Dietary Fiber] inhibits the reaction [Streptozocin results in increased maltose alpha-glucosidase activity], in Intestines (PMID 12428451)
- Butyric Acid inhibits the reaction [Streptozocin results in decreased maltose alpha-glucosidase activity], in Kidney (PMID 12428451)
- Butyric Acid inhibits the reaction [Streptozocin results in increased maltose alpha-glucosidase activity], in Intestines (PMID 12428451)
- Butyric Acid results in increased positive regulation of cell death, in Dopaminergic Neurons, Cell Line (PMID 28743636)
- Butyric Acid inhibits the reaction [sodium arsenite results in decreased positive regulation of nitric oxide biosynthetic process], in Serum (PMID 23921152)
- Butyric Acid inhibits the reaction [[sodium arsenite results in decreased positive regulation of nitric oxide biosynthetic process] which results in decreased abundance of Nitrites], in Serum (PMID 23921152)
- Butyric Acid inhibits the reaction [sodium arsenite results in increased positive regulation of superoxide anion generation], in Aorta, Thoracic (PMID 23921152)
- [Butyric Acid co-treated with Resveratrol] results in increased reactive oxygen species biosynthetic process, in Neuroglia, Cell Line, Tumor (PMID 25070040)
- Butyric Acid inhibits the reaction [[[Ethylene Glycol co-treated with Calcium Oxalate] affects reactive oxygen species metabolic process] which results in increased abundance of Reactive Oxygen Species], in Kidney (PMID 37414240)
- Butyric Acid inhibits the reaction [[Dietary Fats co-treated with Streptozocin] affects regulation of cell size], in Adipose Tissue, Adipocytes (PMID 27270450)
- Chlorpyrifos inhibits the reaction [[Inulin affects short-chain fatty acid metabolic process] which results in increased abundance of Butyric Acid], in Digestive System (PMID 27760213)
- Chlorpyrifos inhibits the reaction [[[Inulin affects short-chain fatty acid metabolic process] which results in increased abundance of Fatty Acids, Volatile] which results in increased abundance of Butyric Acid], in Digestive System (PMID 27760213)
- [Inulin affects short-chain fatty acid metabolic process] which results in increased abundance of Butyric Acid, in Digestive System (PMID 27760213)
- [[Inulin affects short-chain fatty acid metabolic process] which results in increased abundance of Fatty Acids, Volatile] which results in increased abundance of Butyric Acid, in Digestive System (PMID 27760213)
- [Polysaccharides affects short-chain fatty acid metabolic process] which results in increased abundance of Butyric Acid, in Feces (PMID 31626838)
- [Butyric Acid co-treated with Dietary Fiber] inhibits the reaction [Streptozocin results in decreased sucrose alpha-glucosidase activity], in Kidney (PMID 12428451)
- [Butyric Acid co-treated with Dietary Fiber] inhibits the reaction [Streptozocin results in increased sucrose alpha-glucosidase activity], in Intestines (PMID 12428451)
- Butyric Acid inhibits the reaction [Streptozocin results in decreased sucrose alpha-glucosidase activity], in Kidney (PMID 12428451)
- Butyric Acid inhibits the reaction [Streptozocin results in increased sucrose alpha-glucosidase activity], in Intestines (PMID 12428451)
- Butyric Acid inhibits the reaction [[Dietary Fats co-treated with Streptozocin] results in increased triglyceride biosynthetic process], in Serum (PMID 27270450)
